Tetrahydrofolate (cpd00087) in ModelSEED biochemistry

formula C19H21N7O6, charge -2, mass 443.0; SMILES Nc1nc2c(c(=O)[nH]1)N[C@@H](CNc1ccc(C(=O)N[C@@H](CCC(=O)[O-])C(=O)[O-])cc1)CN2; InChIKey MSTNYGQPCMXVAQ-RYUDHWBXSA-L

Synonyms: (6S)-5,6,7,8-tetrahydrofolate; (6S)-5,6,7,8-tetrahydrofolate dianion; (6S)-THFA; (6S)-Tetrahydrofolate; (6S)-Tetrahydrofolic acid; (6S)-tetrahydrofolate; 5,6,7,8-Tetrahydrofolate; 5,6,7,8-tetrahydrofolate

KEGG C00101; MetaCyc THF; ChEBI 57453; BiGG thf

Formed in:
- H2O + NADP + 10-Formyltetrahydrofolate => NADPH + CO2 + H+ + Tetrahydrofolate (rxn00688, EC 1.5.1.6)
- H2O + 10-Formyltetrahydrofolate => Formate + H+ + Tetrahydrofolate (rxn00691, EC 3.5.1.10)
- H2O + Glycine + 5-10-Methylenetetrahydrofolate <=> L-Serine + Tetrahydrofolate (rxn00692, EC 2.1.2.1)
- Homocysteine + 5-Methyltetrahydrofolate => L-Methionine + Tetrahydrofolate (rxn00693, EC 2.1.1.13)
- H2O + D-Alanine + 5-10-Methylenetetrahydrofolate <=> Tetrahydrofolate + 2-Methylserine (rxn00911, EC 2.1.2.7)
- H2O + 3-Methyl-2-oxobutanoate + 5-10-Methylenetetrahydrofolate <=> Tetrahydrofolate + 2-Dehydropantoate (rxn00912, EC 2.1.2.11)
- H2O + 5-10-Methylenetetrahydrofolate + dCMP <=> Tetrahydrofolate + 5-Hydroxymethyldeoxycytidylate (rxn01223, EC 2.1.2.8)
- L-Glutamate + 5-Formiminotetrahydrofolate <=> Tetrahydrofolate + N-Formimino-L-glutamate (rxn01641, EC 2.1.2.5)
- Glycine + 5-Formiminotetrahydrofolate <=> Tetrahydrofolate + Formiminoglycine (rxn01968, EC 2.1.2.4)
- L-Glutamate + 5-Formyltetrahydrofolate <=> H+ + Tetrahydrofolate + N-Formyl-L-glutamate (rxn02283, EC 2.1.2.5)
- 10-Formyltetrahydrofolate + GAR <=> H+ + Tetrahydrofolate + N-Formyl-GAR (rxn03004, EC 2.1.2.2)
- 10-Formyltetrahydrofolate + AICAR <=> Tetrahydrofolate + FAICAR (rxn03137, EC 2.1.2.3)
- 5-10-Methylenetetrahydrofolate + dUMP + FADH2 => FAD + Tetrahydrofolate + dTMP (rxn04464, EC 2.1.1.148)
- H+ + 5-Methyltetrahydrofolate + Corrinoid <=> Tetrahydrofolate + Methylcorrinoid (rxn06149, EC 2.1.1.-, 2.1.1.258)
- 5-10-Methylenetetrahydrofolate + FADH2 + tRNA UpsiC <=> FAD + Tetrahydrofolate + tRNA TpsiC (rxn06459, EC 2.1.1.74)
- 10-Formyltetrahydrofolate + L-Methionyl-tRNA <=> H+ + Tetrahydrofolate + N-Formylmethionyl-tRNA (rxn06538, EC 2.1.2.9)
- THF-L-glutamate <=> Tetrahydrofolate + Poly-L-glutamate (rxn06628, EC 3.4.19.9)
- 10-Formyltetrahydrofolate + UDP-L-Ara4N <=> H+ + Tetrahydrofolate + UDP-L-Ara4FN (rxn07475, EC 2.1.2.13)
- Tetrahydrofolate [inside] <=> Tetrahydrofolate [outside] (rxn09711)
- 10-Formyltetrahydrofolate + uridine 5''-diphospho- <=> Tetrahydrofolate + uridine 5''-diphospho-one (rxn10381)
- 5-10-Methylenetetrahydrofolate + dUMP + FMNH2 => FMN + Tetrahydrofolate + dTMP (rxn11007, EC 2.1.1.45)
- H2O + 10-Formyltetrahydrofolate + L-Methionyl-tRNA <=> Tetrahydrofolate + 10-formylmethionyl-tRNA(met) (rxn11129)
- 5-Methyltetrahydrofolate + Serotonin => Tetrahydrofolate + 5-MeOT (rxn11970, EC 2.1.1.-)
- 2 NADPH + 2 H+ + Folate <=> 2 NADP + Tetrahydrofolate (rxn12649, EC 1.5.1.3)
- L-Tyrosine + 10-Formyltetrahydrofolate <=> H+ + Tetrahydrofolate + N-Formyl-L-tyrosine (rxn13410)
- Glycine + 5-Formyltetrahydrofolate + AH2 + tRNA containing s2U <=> H2O + Tetrahydrofolate + A + tRNA containing cnm5s2U (rxn14208)
- 5-Methyltetrahydrofolate + 3-O-Methylgallate => Tetrahydrofolate + Syringic acid (rxn16130, EC 2.1.1.-)
- 5-Methyltetrahydrofolate + Gallate => Tetrahydrofolate + 3-O-Methylgallate (rxn16131, EC 2.1.1.-)
- 5-10-Methylenetetrahydrofolate + FADH2 + tRNA-with-uridine-54 <=> FAD + Tetrahydrofolate + tRNA-with-ribothymidine-54 (rxn17435, EC 2.1.1.74)
- 10-Formyltetrahydrofolate + L-methionyl-tRNAfmet <=> H+ + Tetrahydrofolate + N-formyl-L-methionyl-tRNAfmet (rxn20195, EC 2.1.2.9)
- 10-Formyltetrahydrofolate + N5-hydroxy-L-ornithine <=> Tetrahydrofolate + N5-formyl-N5-hydroxy-L-ornithine (rxn21418)
- Protocatechuate + 5-Methyltetrahydrofolate => Tetrahydrofolate + Vanillate (rxn23757)
- H+ + 5-Methyltetrahydrofolate + 3-Methylthiopropionate <=> Tetrahydrofolate + DMSP (rxn25795, EC 2.1.1.-, 2.1.1.269)
- 5-Methyltetrahydrofolate + 3-mercaptopropanoic acid => Tetrahydrofolate + 3-Methylthiopropionate (rxn25796)
- 10-Formyltetrahydrofolate => Formate + Tetrahydrofolate (rxn30670)
- H+ + THF-L-glutamate <=> Tetrahydrofolate + Poly-gamma-D-glutamate (rxn31251, EC 3.4.19.9)
- 2 H+ + 3 THF-L-glutamate <=> 3 Tetrahydrofolate + Poly-L-glutamate (rxn31447)
- THF-L-glutamate <=> Tetrahydrofolate + C05930 (rxn31679, EC 3.4.19.9)
- 5-Methyltetrahydrofolate + Homocysteine => L-Methionine + Tetrahydrofolate (rxn33979, EC 2.1.1.13)
- 10-Formyltetrahydrofolate + 5-Phospho-D-Ribosyl-Glycinemide <=> Tetrahydrofolate + N-Formyl-GAR (rxn34054)
- H+ [inside] + Tetrahydrofolate [inside] <=> H+ [outside] + Tetrahydrofolate [outside] (rxn34534)
- NADPH + H+ + 5-10-Methylenetetrahydrofolate + dUMP => NADP + Tetrahydrofolate + dTMP (rxn37797, EC 2.1.1.148)
- H2O + THF-L-glutamate <=> L-Glutamate + Tetrahydrofolate (rxn39454)
- CoA + CO + 5-Methyltetrahydrofolate => Acetyl-CoA + H+ + Tetrahydrofolate (rxn40099)
- 2 H2O + THF-GLU-N <=> 2 L-Glutamate + Tetrahydrofolate (rxn41933, EC 3.4.19.9)
- NADH + H+ + 5-10-Methylenetetrahydrofolate + uridine(54) in tRNA <=> NAD + Tetrahydrofolate + 5-methyluridine(54) in tRNA (rxn49101)
- H2O + 5-10-Methylenetetrahydrofolate + dUMP <=> Tetrahydrofolate + 5-hydroxymethyl-dUMP (rxn52619)
- 10-Formyltetrahydrofolate + dTDP-4-amino-4,6-dideoxy-D-glucose <=> H+ + Tetrahydrofolate + dTDP-4-formamido-4,6-dideoxy-alpha-D-glucose (rxn53624)
- (6S)-5,6,7,8-tetrahydrofolyl-(gamma-L-Glu)(n) <=> Tetrahydrofolate (rxn54158)
- NADPH + H+ + 5-10-Methylenetetrahydrofolate + uridine(54) in tRNA <=> NADP + Tetrahydrofolate + 5-methyluridine(54) in tRNA (rxn55246)
- NADPH + H+ + UMP + 5-10-Methylenetetrahydrofolate => NADP + Tetrahydrofolate + 5-methyl-UMP (rxn55756)
- 10-Formyltetrahydrofolate + 4-amino-4,6-dideoxy-D-mannose <=> H+ + Tetrahydrofolate + GDP-N-formyl-alpha-D-perosamine (rxn56556)
- H2O [inside] + ATP [inside] + Tetrahydrofolate [outside] => ADP [inside] + Phosphate [inside] + H+ [inside] + Tetrahydrofolate [inside] (rxn56557)
- ATP + L-Glutamate + tetrahydropteroate <=> ADP + Phosphate + H+ + Tetrahydrofolate (rxn59525)
- H2O + THF-GLU-N <=> L-Glutamate + Tetrahydrofolate (rxn59572)
Consumed in:
- NAD + Tetrahydrofolate <=> NADH + H+ + Dihydrofolate (rxn00684, EC 1.5.1.3)
- NAD + Tetrahydrofolate <=> NADH + 3 H+ + Folate (rxn00685, EC 1.5.1.3)
- NADP + Tetrahydrofolate <=> NADPH + H+ + Dihydrofolate (rxn00686, EC 1.5.1.3)
- NADP + Tetrahydrofolate <=> NADPH + 3 H+ + Folate (rxn00687, EC 1.5.1.3)
- ATP + L-Glutamate + Tetrahydrofolate <=> ADP + Phosphate + H+ + THF-L-glutamate (rxn00689, EC 6.3.2.17)
- ATP + Formate + Tetrahydrofolate <=> ADP + Phosphate + 10-Formyltetrahydrofolate (rxn00690, EC 6.3.4.3)
- NAD + Glycine + Tetrahydrofolate <=> NADH + CO2 + NH3 + 5-10-Methylenetetrahydrofolate (rxn00908, EC 1.4.4.2, 1.8.1.4)
- Tetrahydrofolate + Trimethylsulfonium <=> H+ + 5-Methyltetrahydrofolate + Methyl sulfide (rxn01875, EC 2.1.1.19)
- 2 H+ + Tetrahydrofolate + N-Formyl-GAR <=> H2O + 5-10-Methenyltetrahydrofolate + GAR (rxn03005, EC 2.1.2.2)
- Tetrahydrofolate + S-Aminomethyldihydrolipoylprotein <=> NH3 + 5-10-Methylenetetrahydrofolate + Dihydrolipolprotein (rxn06600, EC 2.1.2.10)
- H+ + Tetrahydrofolate => 10-Formyltetrahydrofolate (rxn09356)
- Tetrahydrofolate + S-aminomethyldihydrolipoamide <=> NH3 + 5-10-Methylenetetrahydrofolate + Dihydrolipoamide (rxn09498)
- 0.07 NAD + 0.07 NADP + 0.08 CoA + 0.07 FAD + 0.08 Pyridoxal phosphate + 0.08 S-Adenosyl-L-methionine + 0.08 Heme + 0.07 FMN + 0.08 TPP + 0.08 Tetrahydrofolate + 0.08 Siroheme + 0.08 Bactoprenyl diphosphate + 0.08 Q <=> 0.61 generic cofactor molecule (mass) (rxn12214)
- 2 ATP + 2 L-Glutamate + Tetrahydrofolate <=> 2 ADP + 2 Phosphate + 2 H+ + Tetrahydropteroyltri-L-glutamate (rxn12216)
- Formaldehyde + Tetrahydrofolate <=> H2O + 5-10-Methylenetetrahydrofolate (rxn12217)
- 0.07 NAD + 0.07 NADP + 0.08 CoA + 0.07 FAD + 0.08 Pyridoxal phosphate + 0.08 S-Adenosyl-L-methionine + 0.08 Heme + 0.07 FMN + 0.08 TPP + 0.08 Tetrahydrofolate + 0.08 Siroheme + 0.08 Bactoprenyl diphosphate + 0.08 Ubiquinone-8 <=> 0.61 generic cofactor molecule (mass) (rxn12496)
- NAD [inside] + Glycine [inside] + Tetrahydrofolate [inside] <=> NADH [inside] + CO2 [outside] + NH3 [outside] + 5-10-Methylenetetrahydrofolate [inside] (rxn12977)
- 2 NAD + Tetrahydrofolate <=> 2 NADH + 2 H+ + Folate (rxn14120, EC 1.5.1.3)
- Tetrahydrofolate + AMINOMETHYLDIHYDROLIPOYL-GCVH <=> NH3 + 5-10-Methylenetetrahydrofolate + DIHYDROLIPOYL-GCVH (rxn19766, EC 2.1.2.10)
- Tetrahydrofolate + Methylated-corrinoid-Fe-S-Proteins <=> 5-Methyltetrahydrofolate + Corrinoid-Fe-S-proteins (rxn20191, EC 2.1.1.-)
- ATP + L-Glutamate + Tetrahydrofolate <=> ADP + Phosphate + H+ + Tetrahydrofolyl-[Glu](2) (rxn27860, EC 6.3.2.17)
- Tetrahydrofolate + Trimethylsulfonium <=> 5-Methyltetrahydrofolate + CPD-7670 (rxn30572, EC 2.1.1.19-)
- Tetrahydrofolate + Chlorplastic Serine <=> Glycine + 5-10-Methylenetetrahydrofolate (rxn33976, EC 2.1.2.1)
- Tetrahydrofolate + (R)-N(6)-(S(8)-aminomethyldihydrolipoyl)-L-lysyl-[protein] <=> NH3 + 5-10-Methylenetetrahydrofolate + (R)-N(6)-dihydrolipoyl-L-lysyl-[protein] (rxn49110)
- Tetrahydrofolate + methyl-Co(III)-[corrinoid Fe-S protein] <=> H+ + 5-Methyltetrahydrofolate + Co(I)-[corrinoid Fe-S protein] (rxn52038)
- O2 + Tetrahydrofolate + Dimethylglycine <=> H2O2 + 5-10-Methylenetetrahydrofolate + Sarcosine (rxn52151)
- Tetrahydrofolate + methyl-Co(III)-[glycine betaine-specific corrinoid protein] <=> H+ + 5-Methyltetrahydrofolate + Co(I)-[glycine betaine-specific corrinoid protein] (rxn55995)